n-Hexane (anaerobic) degradation pathway (EAWAG Biocatalysis/Biodegradation Database)

n-Hexane can be isolated from natural gas and crude oil. It is used in food processing, including the extraction of vegetable oils, and as a solvent in various products and processes. In the atmosphere, the half-life of n-Hexane is estimated to be less than 2 days.
The available data suggest that the acute toxicity of n-Hexane is low. Single exposures to n-Hexane can cause vertigo, giddiness, and drowsiness. n-Hexane is a mild skin irritant that causes transient erythema when in short-term contact with skin; it can also irritate the eyes. Chronic high level n-Hexane exposure damages the nervous system, initially producing a lack of feeling in the extremities and possibly progressing to a more severe nerve damage.
The anaerobic biodegradation of n-Hexane starts by addition of fumate, similar to the anerobic toluene pathway. The pathway was proposed by Wilkes et al., 2002.

Reactions in order from the starting compound:
1. Fumarate + n-Hexane => (1-Methylpentyl)succinate; catalysed by (1-methylpentyl)succinate synthase (EC 4.1.99.-); rule bt0269: n-Hexane derivative to (1-Methylpentyl)succinate derivative; reference: Wilkes H, Rabus R, Fischer T, Armstroff A, Behrends A, Widdel F. Arch Microbiol (2002) 177(3): 235-43.
2. Pyruvate + (2-Methylhexyl)malonyl-CoA => 4-Methyloctanoyl-CoA + Oxaloacetate; catalysed by methylmalonyl-CoA carboxyltransferase (EC 2.1.3.1); rule bt0051: 2- or 3- substituted Carboxylate to RH + CO2; reference: Wilkes H, Rabus R, Fischer T, Armstroff A, Behrends A, Widdel F. Arch Microbiol (2002) 177(3): 235-43.
3. (1-Methylpentyl)succinate + Succinyl CoA => (1-Methylpentyl)succinyl-CoA + Succinate + H2O; catalysed by succinyl-CoA transferase (EC 2.8.3.5); reference: Wilkes H, Rabus R, Fischer T, Armstroff A, Behrends A, Widdel F. Arch Microbiol (2002) 177(3): 235-43.
4. 4-Methyloctanoyl-CoA => 4-Methyloct-2-enoyl-CoA + 2H+ + 2e-; catalysed by 4-methyloctanoyl-CoA dehydrogenase (EC 1.3.-.-); rule bt0341: 2-Methyl or 2,3-unsubstituted-alkyl-CoA derivative to 2,3-Didehydroalkyl-CoA derivative; reference: Wilkes H, Rabus R, Fischer T, Armstroff A, Behrends A, Widdel F. Arch Microbiol (2002) 177(3): 235-43.
5. (1-Methylpentyl)succinyl-CoA => (2-Methylhexyl)malonyl-CoA; catalysed by methylmalonyl-CoA mutase (EC 5.4.99.2); rule bt0312: 1-MethylenecarboxylCoA to 1-MethylcarboxylCoA; reference: Wilkes H, Rabus R, Fischer T, Armstroff A, Behrends A, Widdel F. Arch Microbiol (2002) 177(3): 235-43.
6. 4-Methyloct-2-enoyl-CoA + H2O => 3-Hydroxy-4-methyloctanoyl-CoA; catalysed by 4-methyloct-2-enoyl-CoA hydratase (EC 4.2.1.-); rule bt0335: trans-D2-Enoyl-CoA to 3-Hydroxyacyl-CoA; reference: Wilkes H, Rabus R, Fischer T, Armstroff A, Behrends A, Widdel F. Arch Microbiol (2002) 177(3): 235-43.
7. 3-Hydroxy-4-methyloctanoyl-CoA => 4-Methyl-3-oxooctanoyl-CoA + 2H+ + 2 e-; catalysed by 3-hydroxy-4-methyloctanoyl-CoA dehydrogenase (EC 1.1.-.-); rule bt0336: 3-Hydroxyacyl-CoA to 3-Ketoacyl-CoA; reference: Wilkes H, Rabus R, Fischer T, Armstroff A, Behrends A, Widdel F. Arch Microbiol (2002) 177(3): 235-43.
8. 4-Methyl-3-oxooctanoyl-CoA + CoASH => Acetyl-CoA + 2-Methylhexanoyl-CoA; catalysed by 2-methylhexanoyl-CoA C-acetyltransferase (EC 2.3.1.-); rule bt0161: 3-Ketoacetyl-CoA derivative to CoA thioester + Acetyl-CoA; reference: Wilkes H, Rabus R, Fischer T, Armstroff A, Behrends A, Widdel F. Arch Microbiol (2002) 177(3): 235-43.
9. 2-Methylhexanoyl-CoA => 2-Methylhex-2-enoyl-CoA + 2H+ + 2e-; catalysed by 2-methylhexanoyl-CoA dehydrogenase (EC 1.3.99.-); rule bt0341: 2-Methyl or 2,3-unsubstituted-alkyl-CoA derivative to 2,3-Didehydroalkyl-CoA derivative; reference: Wilkes H, Rabus R, Fischer T, Armstroff A, Behrends A, Widdel F. Arch Microbiol (2002) 177(3): 235-43.
10. 2-Methylhex-2-enoyl-CoA + H2O => 3-Hydroxy-2-methylhexanoyl-CoA; catalysed by 2-methylhex-2-enoyl-CoA hydratase (EC 4.2.1.-); rule bt0335: trans-D2-Enoyl-CoA to 3-Hydroxyacyl-CoA; reference: Wilkes H, Rabus R, Fischer T, Armstroff A, Behrends A, Widdel F. Arch Microbiol (2002) 177(3): 235-43.
11. 3-Hydroxy-2-methylhexanoyl-CoA => 2-Methyl-3-oxohexanoyl-CoA + 2H+ + 2e-; catalysed by 3-hydroxy-2-methylhexanoyl-CoA dehydrogenase (EC 1.1.-.-); rule bt0336: 3-Hydroxyacyl-CoA to 3-Ketoacyl-CoA; reference: Wilkes H, Rabus R, Fischer T, Armstroff A, Behrends A, Widdel F. Arch Microbiol (2002) 177(3): 235-43.
12. 2-Methyl-3-oxohexanoyl-CoA + [~SCoA] => Butyryl-CoA + Propanoyl-CoA; catalysed by butyryl-CoA 2-C-propionyltransferase (EC 2.3.1.-); rule bt0338: 1-Methyl-2-oxo CoA derivative to Acetyl CoA derivative; reference: Wilkes H, Rabus R, Fischer T, Armstroff A, Behrends A, Widdel F. Arch Microbiol (2002) 177(3): 235-43.

Text map:
                                        n-Hexane
                                 denitrifying bacterium
                                            |
                    +--------->Fumarate---->| non-specific
                    |                       | (1-methylpentyl)-
                    |                       | succinate synthase
                    |                       |
                    |                       v
                    |           (1-Methylpentyl)succinate
                    |                       |
                    |                       |
                    |                       | non-specific
                    |                       | CoA-transferase
                    |                       |
                    |                       v
                    |         (1-Methylpentyl)succinyl-CoA
                    |                       |
                    |                       |
                    |                       | methylmalonyl-CoA
                    |                       | mutase
                    |                       |
                    |                       v
                    |          (2-Methylhexyl)malonyl-CoA
                    |                       |
                    ^                       |
                    |                       | methylmalonyl-CoA
                    |                       | carboxyltransferase
                    |                       |
                    |                       v
                    |             4-Methyloctanoyl-CoA
                    |                       |
                    |                       | non-specific
                    |                       | 4-methyloctanoyl-CoA
                    |                       | dehydrogenase
                    |                       |
                    |                       v
                    |            4-Methyloct-2-enoyl-CoA
                    |                       |
                    |                       | non-specific
                    |                       | 4-methyloct-2-enoyl-CoA
                    |                       | hydratase
                    |                       |
                    |                       v
                    |           3-Hydroxy-4-methyloctanoyl-CoA
                    |                       |
                    |                       | non-specific
                    |                       | 3-hydroxy-4-methyloctanoyl-CoA
                    |                       | dehydrogenase
                    |                       |
                    |                       v
                    |             4-Methyl-3-oxooctanoyl-CoA
                    |                       |
                    |                       | non-specific
                    |                       | 2-methylhexanoyl-CoA
                    |                       | C-acetyltransferase
                    |                       |
                    |                       v
                    |             2-Methylhexanoyl-CoA   +   Acetyl-CoA ----> to Intermediary Metabolism (KEGG)
                    |                       |
                    |                       |
                    |                       | non-specific
                    |                       | 2-methylhexanoyl-CoA
                    |                       | dehydrogenase
                    |                       |
                    |                       v
                    |            2-Methylhex-2-enoyl-CoA
                    |                       |
                    |                       | non-specific
                    ^                       | 2-methylhex-2-enoyl-CoA
                    |                       | hydratase
                    |                       |
                    |                       v
                    |        3-Hydroxy-2-methylhexanoyl-CoA
                    |                       |
                    |                       | non-specific
                    |                       | 3-hydroxy-2-methylhexanoyl-CoA
                    |                       | dehydrogenase
                    |                       |
                    |                       v
                    |          2-Methyl-3-oxohexanoyl-CoA
                    |                       |
                    |                       | non-specific
                    |                       | butyryl-CoA
                    |                       | C-propionyltransferase
                    |                       |
                    |                       v
                    +----------Butyryl-CoA  +  Propanoyl-CoA
                                                     |
                                                     |
                                                     |
                                                     |
                                                     |
                                                     v
                                                Intermediary
                                                 Metabolism
                                                   (KEGG)